One subsystem of iZ_1308, a genome-scale metabolic model of Escherichia coli O157:H7 str. EDL933: 19 reactions and 5 genes.

reaction | equation | compartment | EC | gene rule | PMID
Deoxyribose transport via diffusion extracellular to periplasm | Deoxyribose [extracellular space] ⇌ Deoxyribose [periplasm] | several | - | phoE or Z2333 or ompC | -
Salmochelin SX via diffusion extracellular to periplasm | Salmochelin-SX [extracellular space] ⇌ Salmochelin-SX [periplasm] | several | - | phoE or Z2333 or ompC | -
3 Phospho D glycerate transport via diffusion extracellular to periplasm | 3-Phospho-D-glycerate [extracellular space] ⇌ 3-Phospho-D-glycerate [periplasm] | several | - | phoE or Z2333 or ompC | -
D Tagatose transport via diffusion extracellular to periplasm | D-Tagatose [extracellular space] ⇌ D-Tagatose [periplasm] | several | - | phoE or Z2333 or ompC | -
Cisaconitat transport via diffusion extracellular to periplasm | Cis-Aconitate [extracellular space] ⇌ Cis-Aconitate [periplasm] | several | - | phoE or Z2333 or ompC | -
Aminoimidazole riboside transport via diffusion extracellular to periplasm | Aminoimidazole-riboside [extracellular space] ⇌ Aminoimidazole-riboside [periplasm] | several | - | phoE or Z2333 or ompC | -
Citrate transport via diffusion extracellular to periplasm | Isocitrate [extracellular space] ⇌ Isocitrate [periplasm] | several | - | phoE or Z2333 or ompC | -
L cystine transport via diffusion extracellular to periplasm | L Cystine [extracellular space] ⇌ L Cystine [periplasm] | several | - | phoE or Z2333 or ompC | -
D Glycerate 2 phosphate transport via diffusion extracellular to periplasm | D-Glycerate 2-phosphate [extracellular space] ⇌ D-Glycerate 2-phosphate [periplasm] | several | - | phoE or Z2333 or ompC | -
Oxaloacetate transport via diffusion extracellular to periplasm | Oxaloacetate [extracellular space] ⇌ Oxaloacetate [periplasm] | several | 5.3.2.2 | Z2333 or phoE or ompC | -
Tetrathionate transport via diffusion extracellular to periplasm | Tetrathionate [extracellular space] ⇌ Tetrathionate [periplasm] | several | - | phoE or Z2333 or ompC | -
AEP transport via diffusion extracellular to periplasm | 2-Aminoethylphosphonate [extracellular space] ⇌ 2-Aminoethylphosphonate [periplasm] | several | - | phoE or Z2333 or ompC | -
Formamide transport via diffusion extracellular to periplasm | Formamide [extracellular space] ⇌ Formamide [periplasm] | several | - | phoE or Z2333 or ompC | -
Cellobiose transport transport via diffusion extracellular to periplasm | Cellobiose [extracellular space] ⇌ Cellobiose [periplasm] | several | - | phoE or ompF or Z2333 or ompC | -
Raffinose transport transport via diffusion extracellular to periplasm | Raffinose [extracellular space] ⇌ Raffinose [periplasm] | several | - | phoE or ompF or Z2333 or ompC | -
3 hydroxyphenylacetic acid transport via diffusion extracellular to periplasm | 3 Hydroxyphenylacetic acid [extracellular space] ⇌ 3 Hydroxyphenylacetic acid [periplasm] | several | - | phoE or ompF or Z2333 or ompC | -
D Galactosamine transport transport via diffusion extracellular to periplasm | D Galactosamine [extracellular space] ⇌ D Galactosamine [periplasm] | several | - | phoE or ompF or Z2333 or ompC | -
Salicin transport transport via diffusion extracellular to periplasm | Salicin [extracellular space] ⇌ Salicin [periplasm] | several | - | phoE or ompF or Z2333 or ompC | -
Sucrose transport via permease | Sucrose [periplasm] → Sucrose [cytosol] | several | - | Z3623 | -

Subsystem: Transport Outer Membrane Porin